pentabromodiphenyl ether
Rattus norvegicus, Comparative Toxicogenomics Database, MeSH C086401

Pentabromodiphenyl ether results in increased expression of mRNA:
- Abcb1a, Acyp2, Adgrg2, Afg3l2, Ahsa1, Akr1c14, Alas1, Arpin, Atl3, Bpnt1, Cep83, Cpt2, Crp, Ctsl, Cxadr, Cyp2a3, Cyp2c6, Cyp2c7, Dcaf11, Ddc, Ddt, Dnajb3, Eid2, Entpd5, Ephx1, Erp44, Etfrf1, Fgf23, Frem3, Glrx, Gsta3, Gstm1, Gsta4, Gstt2, Gstt3, Higd1a, Hikeshi, Homer2, Iars2, Ide, Insig2, Kcnb2, Kpnb1, Lactb2, Letm1, Lgals8, Lpgat1, Manba, Mgarp, Mlec, Mmgt1, Mnd1, Mtap, Mtdh, Nckap1, Nfe2l2, Nif3l1, Nqo1, Nt5dc1, Osbpl2, Parp1, Pecr, Pgrmc1, Pir, Pitrm1, Por, Ppcs, Ppy, Prxl2c, Psma1, Psma5, Psmc5, Psmd12, Psmd14, Psmd2, Ptdss2, Rab5if, Rab7a, Rig1, Rngtt, Rtn4rl2, Sar1b, Scarb2, Scly, Sdhaf4, Sgpl1, Shmt2, Sidt1, Slc35e3, Slc4a4, Snx10, Spcs2, Srp54a, Ssr1, St13, Tex2, Timm10b, Tmcc3, Tmem135, Tmem62, Tnfaip8l1, Txnl1, Txnrd1, Ube4b, Ubxn4, Ubxn8, Ugdh, Ugt2a1, Ugt2b34, Ugt2b15, UGT2B17, Ugt2b34l1, Ugt2b35, Usp18, Vmp1, Vps26a, Washc4 (PMID 31826744)
- Cad, Cdh2, Chrna3, Chrna4, Cnp, Il1a, Nab2, Ncam1 (PMID 27294297)
- Abcb1b, Abcc2, Abcc3, Cyp2b2, Slco1c1, Sult1b1 (PMID 18978342)
- Cyp1a1, Cyp2b1, Cyp3a23-3a1 (PMID 16107549)
- Cyp1a2 (PMID 18243468)
- Me1 (PMID 25060363)
- Spp1 (PMID 21367881)

Pentabromodiphenyl ether results in increased expression of protein:
- Alb, Aldoc, Cct3, Cct5, Ckb, Dctn2, Dpysl2, Dpysl3, Dpysl5, Eif4b, Eno1, Eno2, Gapdh, Gdi1, Gfap, Glul, Hnrnpa3, Hnrnph1, Hnrnph2, Hnrnpk, Hspa4, Hspa5, Hspa8, Hspa9, Hsph1, Mdh1, Ndufs1, Nefl, Pdhb, Pdia3, Pgk1, Septin5, Stip1, Tuba1b, Tuba1c, Vcp (PMID 25616259)
- Cyp1a1 (PMID 20020105)
- Cyp3a23-3a1 (PMID 18243468)
- Lhb (PMID 16005038)

Pentabromodiphenyl ether results in decreased expression of mRNA:
- Agmat, Amotl1, Anapc16, Blcap, Ccnd1, Cstf2t, Glud1, Gpld1, Gstp3, Ier2, Kdm6b, Lepr, Mef2a, Pbx2, Pklr, Prlr, Rnase4, Smim3 (PMID 31826744)
- Chrm1, Chrna2, Map2, Nefl, Plp1 (PMID 27294297)
- Dio1, Ttr (PMID 18978342)

Pentabromodiphenyl ether affects the expression of mRNA:
- Ache, Chrm2, Chrm3, Chrm4, Chrm5, Chrna3, Chrna5, Chrna7 (PMID 27294297)
- UGT1A6, UGT1A7, Ugt2b (PMID 18978342)

Pentabromodiphenyl ether results in increased activity of protein:
- Cyp1a1, Cyp2b1, Cyp2b2, Cyp3a23-3a1 (PMID 18978342)
- Cyp3a62 (PMID 23294302)
- Gsr (PMID 20020105)

Pentabromodiphenyl ether results in decreased activity of protein:
- Cyp17a1 (PMID 18243468)
- Dio1 (PMID 18978342)
- Pck1 (PMID 23294302)

Pentabromodiphenyl ether results in increased phosphorylation of protein:
- Mapk1, Mapk3 (PMID 20171977)

Pentabromodiphenyl ether results in decreased expression of protein:
- Marcks, Psma1 (PMID 25616259)

Pentabromodiphenyl ether results in decreased secretion of protein:
- Avp (PMID 17434953)

Pentabromodiphenyl ether results in increased expression of:
- Cyp1a1 (PMID 20488850)

Interactions in context:
- pentabromodiphenyl ether binds to and results in increased activity of AHR protein (PMID 12850102)
- [Flame Retardants co-treated with pentabromodiphenyl ether co-treated with decabromobiphenyl ether co-treated with hexabromocyclododecane] results in decreased expression of ALDH3B2 mRNA (PMID 32207525)
- [Flame Retardants co-treated with pentabromodiphenyl ether co-treated with decabromobiphenyl ether co-treated with hexabromocyclododecane] results in increased expression of ANGPT4 mRNA (PMID 32207525)
- [Flame Retardants co-treated with pentabromodiphenyl ether co-treated with decabromobiphenyl ether co-treated with hexabromocyclododecane] results in decreased expression of ANKEF1 mRNA (PMID 32207525)
- [Flame Retardants co-treated with pentabromodiphenyl ether co-treated with decabromobiphenyl ether co-treated with hexabromocyclododecane] results in decreased expression of APOA4 mRNA (PMID 32207525)
- [Flame Retardants co-treated with pentabromodiphenyl ether co-treated with decabromobiphenyl ether co-treated with hexabromocyclododecane] results in increased expression of APOBEC1 mRNA (PMID 32207525)
- [Flame Retardants co-treated with pentabromodiphenyl ether co-treated with decabromobiphenyl ether co-treated with hexabromocyclododecane] results in decreased expression of APOC4 mRNA (PMID 32207525)
- [Flame Retardants co-treated with pentabromodiphenyl ether co-treated with decabromobiphenyl ether co-treated with hexabromocyclododecane] results in decreased expression of APOL7B mRNA (PMID 32207525)
- pentabromodiphenyl ether inhibits the reaction [Metribolone binds to AR protein] (PMID 16005038)
- [Flame Retardants co-treated with pentabromodiphenyl ether co-treated with decabromobiphenyl ether co-treated with hexabromocyclododecane] results in decreased expression of ARK2C mRNA (PMID 32207525)
- [Flame Retardants co-treated with pentabromodiphenyl ether co-treated with decabromobiphenyl ether co-treated with hexabromocyclododecane] results in decreased expression of ARMH1 mRNA (PMID 32207525)
- pentabromodiphenyl ether inhibits the reaction [Sodium Chloride, Dietary results in increased expression of AVP protein] (PMID 28579251)
- [Flame Retardants co-treated with pentabromodiphenyl ether co-treated with decabromobiphenyl ether co-treated with hexabromocyclododecane] results in increased expression of BTC mRNA (PMID 32207525)
- [Flame Retardants co-treated with pentabromodiphenyl ether co-treated with decabromobiphenyl ether co-treated with hexabromocyclododecane] results in increased cleavage of CASP9 protein (PMID 33252648)
- [Flame Retardants co-treated with pentabromodiphenyl ether co-treated with decabromobiphenyl ether co-treated with hexabromocyclododecane] results in decreased expression of CCKBR mRNA (PMID 32207525)
- [Flame Retardants co-treated with pentabromodiphenyl ether co-treated with decabromobiphenyl ether co-treated with hexabromocyclododecane] results in decreased expression of CD274 mRNA (PMID 32207525)
- [Flame Retardants co-treated with pentabromodiphenyl ether co-treated with decabromobiphenyl ether co-treated with hexabromocyclododecane] results in increased expression of CD84 mRNA (PMID 32207525)
- [Flame Retardants co-treated with pentabromodiphenyl ether co-treated with decabromobiphenyl ether co-treated with hexabromocyclododecane] results in decreased expression of CDKL1 mRNA (PMID 32207525)
- [Flame Retardants co-treated with pentabromodiphenyl ether co-treated with decabromobiphenyl ether co-treated with hexabromocyclododecane] results in increased expression of CEACAM16 mRNA (PMID 32207525)
- [Flame Retardants co-treated with pentabromodiphenyl ether co-treated with decabromobiphenyl ether co-treated with hexabromocyclododecane] results in increased expression of CLEC2L mRNA (PMID 32207525)
- [Flame Retardants co-treated with pentabromodiphenyl ether co-treated with decabromobiphenyl ether co-treated with hexabromocyclododecane] results in increased expression of CLEC4A4 mRNA (PMID 32207525)
- [Flame Retardants co-treated with pentabromodiphenyl ether co-treated with decabromobiphenyl ether co-treated with hexabromocyclododecane] results in increased expression of CNDP1 mRNA (PMID 32207525)
- [Flame Retardants co-treated with pentabromodiphenyl ether co-treated with decabromobiphenyl ether co-treated with hexabromocyclododecane] results in decreased expression of CRACDL mRNA (PMID 32207525)
- [Flame Retardants co-treated with pentabromodiphenyl ether co-treated with decabromobiphenyl ether co-treated with hexabromocyclododecane] results in decreased expression of CXCL14 mRNA (PMID 32207525)
- [Flame Retardants co-treated with pentabromodiphenyl ether co-treated with decabromobiphenyl ether co-treated with hexabromocyclododecane] results in increased expression of CXCL3 mRNA (PMID 32207525)
- [Flame Retardants co-treated with pentabromodiphenyl ether co-treated with decabromobiphenyl ether co-treated with hexabromocyclododecane] results in decreased expression of CXCR1 mRNA (PMID 32207525)
- [Flame Retardants co-treated with pentabromodiphenyl ether co-treated with decabromobiphenyl ether co-treated with hexabromocyclododecane] results in increased expression of CYP11B1 mRNA (PMID 32207525)
- [Flame Retardants co-treated with pentabromodiphenyl ether co-treated with decabromobiphenyl ether co-treated with hexabromocyclododecane] results in increased expression of CYP1B1 mRNA (PMID 32207525)
- [Flame Retardants co-treated with pentabromodiphenyl ether co-treated with decabromobiphenyl ether co-treated with hexabromocyclododecane] results in decreased expression of EDIL3 mRNA (PMID 32207525)
- [Flame Retardants co-treated with pentabromodiphenyl ether co-treated with decabromobiphenyl ether co-treated with hexabromocyclododecane] results in decreased expression of ENKUR mRNA (PMID 32207525)
- [Flame Retardants co-treated with pentabromodiphenyl ether co-treated with decabromobiphenyl ether co-treated with hexabromocyclododecane] results in decreased expression of ERICH2 mRNA (PMID 32207525)
- [Flame Retardants co-treated with pentabromodiphenyl ether co-treated with decabromobiphenyl ether co-treated with hexabromocyclododecane] results in decreased expression of FCRL5 mRNA (PMID 32207525)
- [Flame Retardants co-treated with pentabromodiphenyl ether co-treated with decabromobiphenyl ether co-treated with hexabromocyclododecane] results in decreased expression of FFAR4 mRNA (PMID 32207525)
- [Flame Retardants co-treated with pentabromodiphenyl ether co-treated with decabromobiphenyl ether co-treated with hexabromocyclododecane] results in increased expression of FGA mRNA (PMID 32207525)
- [Flame Retardants co-treated with pentabromodiphenyl ether co-treated with decabromobiphenyl ether co-treated with hexabromocyclododecane] results in decreased expression of FOXQ1 mRNA (PMID 32207525)
- [Flame Retardants co-treated with pentabromodiphenyl ether co-treated with decabromobiphenyl ether co-treated with hexabromocyclododecane] results in decreased expression of GARIN3 mRNA (PMID 32207525)
- [Flame Retardants co-treated with pentabromodiphenyl ether co-treated with decabromobiphenyl ether co-treated with hexabromocyclododecane] results in decreased expression of GJA3 mRNA (PMID 32207525)
- [Flame Retardants co-treated with pentabromodiphenyl ether co-treated with decabromobiphenyl ether co-treated with hexabromocyclododecane] results in decreased expression of GNAZ mRNA (PMID 32207525)
- [Flame Retardants co-treated with pentabromodiphenyl ether co-treated with decabromobiphenyl ether co-treated with hexabromocyclododecane] results in increased expression of GPBAR1 mRNA (PMID 32207525)
- [Flame Retardants co-treated with pentabromodiphenyl ether co-treated with decabromobiphenyl ether co-treated with hexabromocyclododecane] results in decreased expression of GPR85 mRNA (PMID 32207525)
- [Flame Retardants co-treated with pentabromodiphenyl ether co-treated with decabromobiphenyl ether co-treated with hexabromocyclododecane] results in increased expression of GPR87 mRNA (PMID 32207525)
- [Flame Retardants co-treated with pentabromodiphenyl ether co-treated with decabromobiphenyl ether co-treated with hexabromocyclododecane] results in increased expression of GVIN1 mRNA (PMID 32207525)
- [Flame Retardants co-treated with pentabromodiphenyl ether co-treated with decabromobiphenyl ether co-treated with hexabromocyclododecane] results in decreased expression of GZMC mRNA (PMID 32207525)
- [Flame Retardants co-treated with pentabromodiphenyl ether co-treated with decabromobiphenyl ether co-treated with hexabromocyclododecane] results in increased expression of H2-M2 mRNA (PMID 32207525)
- [Flame Retardants co-treated with pentabromodiphenyl ether co-treated with decabromobiphenyl ether co-treated with hexabromocyclododecane] results in increased expression of HABP2 mRNA (PMID 32207525)
- [Flame Retardants co-treated with pentabromodiphenyl ether co-treated with decabromobiphenyl ether co-treated with hexabromocyclododecane] results in decreased expression of HIST1H2AN mRNA (PMID 32207525)
- [Flame Retardants co-treated with pentabromodiphenyl ether co-treated with decabromobiphenyl ether co-treated with hexabromocyclododecane] results in increased expression of HPD mRNA (PMID 32207525)
- [Flame Retardants co-treated with pentabromodiphenyl ether co-treated with decabromobiphenyl ether co-treated with hexabromocyclododecane] results in decreased expression of HPX mRNA (PMID 32207525)
- [Flame Retardants co-treated with pentabromodiphenyl ether co-treated with decabromobiphenyl ether co-treated with hexabromocyclododecane] results in increased expression of IL36B mRNA (PMID 32207525)
- [Flame Retardants co-treated with pentabromodiphenyl ether co-treated with decabromobiphenyl ether co-treated with hexabromocyclododecane] results in decreased expression of INA mRNA (PMID 32207525)
- [Flame Retardants co-treated with pentabromodiphenyl ether co-treated with decabromobiphenyl ether co-treated with hexabromocyclododecane] results in increased expression of IRX1 mRNA (PMID 32207525)
- [Flame Retardants co-treated with pentabromodiphenyl ether co-treated with decabromobiphenyl ether co-treated with hexabromocyclododecane] results in decreased expression of KCNK1 mRNA (PMID 32207525)
- [Flame Retardants co-treated with pentabromodiphenyl ether co-treated with decabromobiphenyl ether co-treated with hexabromocyclododecane] results in increased expression of KLKB1 mRNA (PMID 32207525)
- [Flame Retardants co-treated with pentabromodiphenyl ether co-treated with decabromobiphenyl ether co-treated with hexabromocyclododecane] results in increased expression of KLRA17 mRNA (PMID 32207525)
- [Flame Retardants co-treated with pentabromodiphenyl ether co-treated with decabromobiphenyl ether co-treated with hexabromocyclododecane] results in increased expression of KLRA5 mRNA (PMID 32207525)
- [Flame Retardants co-treated with pentabromodiphenyl ether co-treated with decabromobiphenyl ether co-treated with hexabromocyclododecane] results in decreased expression of KLRB1F mRNA (PMID 32207525)
- [Flame Retardants co-treated with pentabromodiphenyl ether co-treated with decabromobiphenyl ether co-treated with hexabromocyclododecane] results in decreased expression of LAMC2 mRNA (PMID 32207525)
- [Flame Retardants co-treated with pentabromodiphenyl ether co-treated with decabromobiphenyl ether co-treated with hexabromocyclododecane] results in increased expression of LY49SI2 mRNA (PMID 32207525)
- [Flame Retardants co-treated with pentabromodiphenyl ether co-treated with decabromobiphenyl ether co-treated with hexabromocyclododecane] results in decreased expression of MAPK15 mRNA (PMID 32207525)
- [Flame Retardants co-treated with pentabromodiphenyl ether co-treated with decabromobiphenyl ether co-treated with hexabromocyclododecane] results in increased expression of MC4R mRNA (PMID 32207525)
- [Flame Retardants co-treated with pentabromodiphenyl ether co-treated with decabromobiphenyl ether co-treated with hexabromocyclododecane] results in decreased expression of MDH1B mRNA (PMID 32207525)
- [Flame Retardants co-treated with pentabromodiphenyl ether co-treated with decabromobiphenyl ether co-treated with hexabromocyclododecane] results in increased expression of MINAR1 mRNA (PMID 32207525)
- [Flame Retardants co-treated with pentabromodiphenyl ether co-treated with decabromobiphenyl ether co-treated with hexabromocyclododecane] results in increased expression of MUC5B mRNA (PMID 32207525)
- [Flame Retardants co-treated with pentabromodiphenyl ether co-treated with decabromobiphenyl ether co-treated with hexabromocyclododecane] results in increased expression of MYBPHL mRNA (PMID 32207525)
- [Flame Retardants co-treated with pentabromodiphenyl ether co-treated with decabromobiphenyl ether co-treated with hexabromocyclododecane] results in decreased expression of MYH15 mRNA (PMID 32207525)
- [Flame Retardants co-treated with pentabromodiphenyl ether co-treated with decabromobiphenyl ether co-treated with hexabromocyclododecane] results in decreased expression of NELL1 mRNA (PMID 32207525)
- [Flame Retardants co-treated with pentabromodiphenyl ether co-treated with decabromobiphenyl ether co-treated with hexabromocyclododecane] results in increased expression of NFE2L1 mRNA (PMID 32207525)
- [Flame Retardants co-treated with pentabromodiphenyl ether co-treated with decabromobiphenyl ether co-treated with hexabromocyclododecane] results in decreased expression of NIPAL3 mRNA (PMID 32207525)
- [Flame Retardants co-treated with pentabromodiphenyl ether co-treated with decabromobiphenyl ether co-treated with hexabromocyclododecane] results in increased expression of NPHS1 mRNA (PMID 32207525)
- [Flame Retardants co-treated with pentabromodiphenyl ether co-treated with decabromobiphenyl ether co-treated with hexabromocyclododecane] results in increased expression of OR1J16 mRNA (PMID 32207525)
- [Flame Retardants co-treated with pentabromodiphenyl ether co-treated with decabromobiphenyl ether co-treated with hexabromocyclododecane] results in decreased expression of OR2F1 mRNA (PMID 32207525)
- [Flame Retardants co-treated with pentabromodiphenyl ether co-treated with decabromobiphenyl ether co-treated with hexabromocyclododecane] results in increased expression of OR4D2 mRNA (PMID 32207525)
- [Flame Retardants co-treated with pentabromodiphenyl ether co-treated with decabromobiphenyl ether co-treated with hexabromocyclododecane] results in decreased expression of OR6C202 mRNA (PMID 32207525)
- [Flame Retardants co-treated with pentabromodiphenyl ether co-treated with decabromobiphenyl ether co-treated with hexabromocyclododecane] results in increased expression of OR7G1 mRNA (PMID 32207525)
- [Flame Retardants co-treated with pentabromodiphenyl ether co-treated with decabromobiphenyl ether co-treated with hexabromocyclododecane] results in decreased expression of PBLD mRNA (PMID 32207525)
- [Flame Retardants co-treated with pentabromodiphenyl ether co-treated with decabromobiphenyl ether co-treated with hexabromocyclododecane] results in decreased expression of PCDH8 mRNA (PMID 32207525)
- [Flame Retardants co-treated with pentabromodiphenyl ether co-treated with decabromobiphenyl ether co-treated with hexabromocyclododecane] results in increased expression of PCSK5 mRNA (PMID 32207525)
- [Flame Retardants co-treated with pentabromodiphenyl ether co-treated with decabromobiphenyl ether co-treated with hexabromocyclododecane] results in decreased expression of PLEKHS1 mRNA (PMID 32207525)
- [Flame Retardants co-treated with pentabromodiphenyl ether co-treated with decabromobiphenyl ether co-treated with hexabromocyclododecane] results in decreased expression of PPP2R2B mRNA (PMID 32207525)
- [Flame Retardants co-treated with pentabromodiphenyl ether co-treated with decabromobiphenyl ether co-treated with hexabromocyclododecane] results in increased expression of PRR18 mRNA (PMID 32207525)
- [Flame Retardants co-treated with pentabromodiphenyl ether co-treated with decabromobiphenyl ether co-treated with hexabromocyclododecane] results in increased expression of PRSS55 mRNA (PMID 32207525)
- [Flame Retardants co-treated with pentabromodiphenyl ether co-treated with decabromobiphenyl ether co-treated with hexabromocyclododecane] results in decreased expression of PSTPIP2 mRNA (PMID 32207525)
- [Flame Retardants co-treated with pentabromodiphenyl ether co-treated with decabromobiphenyl ether co-treated with hexabromocyclododecane] results in decreased expression of PTCHD1 mRNA (PMID 32207525)
- [Flame Retardants co-treated with pentabromodiphenyl ether co-treated with decabromobiphenyl ether co-treated with hexabromocyclododecane] results in decreased expression of PTH2R mRNA (PMID 32207525)
- [Flame Retardants co-treated with pentabromodiphenyl ether co-treated with decabromobiphenyl ether co-treated with hexabromocyclododecane] results in decreased expression of RAB3B mRNA (PMID 32207525)
- [Flame Retardants co-treated with pentabromodiphenyl ether co-treated with decabromobiphenyl ether co-treated with hexabromocyclododecane] results in increased expression of RATNP-3B mRNA (PMID 32207525)
- [Flame Retardants co-treated with pentabromodiphenyl ether co-treated with decabromobiphenyl ether co-treated with hexabromocyclododecane] results in decreased expression of RNF152 mRNA (PMID 32207525)
- [Flame Retardants co-treated with pentabromodiphenyl ether co-treated with decabromobiphenyl ether co-treated with hexabromocyclododecane] results in increased expression of RT1-T24-2 mRNA (PMID 32207525)
- [Flame Retardants co-treated with pentabromodiphenyl ether co-treated with decabromobiphenyl ether co-treated with hexabromocyclododecane] results in decreased expression of RTL4 mRNA (PMID 32207525)
- [Flame Retardants co-treated with pentabromodiphenyl ether co-treated with decabromobiphenyl ether co-treated with hexabromocyclododecane] results in decreased expression of SCG2 mRNA (PMID 32207525)
- [Flame Retardants co-treated with pentabromodiphenyl ether co-treated with decabromobiphenyl ether co-treated with hexabromocyclododecane] results in increased expression of SCX mRNA (PMID 32207525)
- [Flame Retardants co-treated with pentabromodiphenyl ether co-treated with decabromobiphenyl ether co-treated with hexabromocyclododecane] results in increased expression of SLC22A12 mRNA (PMID 32207525)
- [Flame Retardants co-treated with pentabromodiphenyl ether co-treated with decabromobiphenyl ether co-treated with hexabromocyclododecane] results in decreased expression of SLC25A53 mRNA (PMID 32207525)
- [Flame Retardants co-treated with pentabromodiphenyl ether co-treated with decabromobiphenyl ether co-treated with hexabromocyclododecane] results in increased expression of SLFN1 mRNA (PMID 32207525)
- [Flame Retardants co-treated with pentabromodiphenyl ether co-treated with decabromobiphenyl ether co-treated with hexabromocyclododecane] results in decreased expression of SORCS2 mRNA (PMID 32207525)
- [Flame Retardants co-treated with pentabromodiphenyl ether co-treated with decabromobiphenyl ether co-treated with hexabromocyclododecane] results in increased expression of SORD mRNA (PMID 32207525)
- [Flame Retardants co-treated with pentabromodiphenyl ether co-treated with decabromobiphenyl ether co-treated with hexabromocyclododecane] results in decreased expression of SOX14 mRNA (PMID 32207525)
- [Flame Retardants co-treated with pentabromodiphenyl ether co-treated with decabromobiphenyl ether co-treated with hexabromocyclododecane] results in decreased expression of SPP1 mRNA (PMID 32207525)
- [Flame Retardants co-treated with pentabromodiphenyl ether co-treated with decabromobiphenyl ether co-treated with hexabromocyclododecane] results in decreased expression of STOX2 mRNA (PMID 32207525)
- [Flame Retardants co-treated with pentabromodiphenyl ether co-treated with decabromobiphenyl ether co-treated with hexabromocyclododecane] results in decreased expression of SUV39H2 mRNA (PMID 32207525)
- [Flame Retardants co-treated with pentabromodiphenyl ether co-treated with decabromobiphenyl ether co-treated with hexabromocyclododecane] results in decreased expression of SYT1 mRNA (PMID 32207525)
- [Flame Retardants co-treated with pentabromodiphenyl ether co-treated with decabromobiphenyl ether co-treated with hexabromocyclododecane] results in increased expression of TDPOZ2 mRNA (PMID 32207525)
- [Flame Retardants co-treated with pentabromodiphenyl ether co-treated with decabromobiphenyl ether co-treated with hexabromocyclododecane] results in increased expression of TFEC mRNA (PMID 32207525)
- [Flame Retardants co-treated with pentabromodiphenyl ether co-treated with decabromobiphenyl ether co-treated with hexabromocyclododecane] results in decreased expression of TGM6 mRNA (PMID 32207525)
- [Flame Retardants co-treated with pentabromodiphenyl ether co-treated with decabromobiphenyl ether co-treated with hexabromocyclododecane] results in decreased expression of TMEM182 mRNA (PMID 32207525)
- [Flame Retardants co-treated with pentabromodiphenyl ether co-treated with decabromobiphenyl ether co-treated with hexabromocyclododecane] results in decreased expression of TNFAIP3 mRNA (PMID 32207525)
- [Flame Retardants co-treated with pentabromodiphenyl ether co-treated with decabromobiphenyl ether co-treated with hexabromocyclododecane] results in decreased expression of TNFRSF11B mRNA (PMID 32207525)
- [Flame Retardants co-treated with pentabromodiphenyl ether co-treated with decabromobiphenyl ether co-treated with hexabromocyclododecane] results in decreased expression of TPPP3 mRNA (PMID 32207525)
- [Flame Retardants co-treated with pentabromodiphenyl ether co-treated with decabromobiphenyl ether co-treated with hexabromocyclododecane] results in increased expression of TREM2 mRNA (PMID 32207525)
- [Flame Retardants co-treated with pentabromodiphenyl ether co-treated with decabromobiphenyl ether co-treated with hexabromocyclododecane] results in increased expression of VMN2R105 mRNA (PMID 32207525)
- [Flame Retardants co-treated with pentabromodiphenyl ether co-treated with decabromobiphenyl ether co-treated with hexabromocyclododecane] results in increased expression of VOM2R12 mRNA (PMID 32207525)
- [Flame Retardants co-treated with pentabromodiphenyl ether co-treated with decabromobiphenyl ether co-treated with hexabromocyclododecane] results in decreased expression of VSIG8 mRNA (PMID 32207525)
- [Flame Retardants co-treated with pentabromodiphenyl ether co-treated with decabromobiphenyl ether co-treated with hexabromocyclododecane] results in increased expression of ZDHHC23 mRNA (PMID 32207525)

Effects on cell and tissue processes:
- [pentabromodiphenyl ether co-treated with decabromobiphenyl ether co-treated with Halogenated Diphenyl Ethers] affects alkaline phosphatase activity, in Serum (PMID 27286044)
- pentabromodiphenyl ether inhibits the reaction [[Sodium Chloride, Dietary results in increased cellular hyperosmotic salinity response] which results in increased expression of AVP protein], in Paraventricular Hypothalamic Nucleus, Neuroendocrine Cells (PMID 28579251)
- pentabromodiphenyl ether inhibits the reaction [[Sodium Chloride, Dietary results in increased cellular hyperosmotic salinity response] which results in increased expression of AVP protein], in Supraoptic Nucleus, Neuroendocrine Cells (PMID 28579251)
- [Flame Retardants co-treated with pentabromodiphenyl ether co-treated with decabromobiphenyl ether co-treated with hexabromocyclododecane] results in decreased developmental process involved in reproduction, in Genitalia, Female (PMID 32207525)
- [Flame Retardants co-treated with pentabromodiphenyl ether co-treated with decabromobiphenyl ether co-treated with hexabromocyclododecane] results in increased developmental process involved in reproduction, in Mammary Glands, Animal (PMID 33252648)
- [Flame Retardants co-treated with pentabromodiphenyl ether co-treated with decabromobiphenyl ether co-treated with hexabromocyclododecane] results in increased epithelial cell proliferation involved in mammary gland duct elongation, in Mammary Glands, Animal, Epithelial Cells (PMID 33252648)
- [Flame Retardants co-treated with pentabromodiphenyl ether co-treated with decabromobiphenyl ether co-treated with hexabromocyclododecane] results in decreased estrus, in Genitalia, Female (PMID 32207525)
- pentabromodiphenyl ether results in decreased glucose metabolic process, in Liver (PMID 23294302)
- pentabromodiphenyl ether results in decreased glycerol biosynthetic process from pyruvate, in Liver (PMID 26692069)
- pentabromodiphenyl ether results in decreased lipid biosynthetic process, in Liver (PMID 26692069)
- pentabromodiphenyl ether results in decreased lipid metabolic process, in Liver (PMID 23294302)
- pentabromodiphenyl ether results in decreased memory (PMID 27233481)
- Thyroxine inhibits the reaction [pentabromodiphenyl ether results in decreased memory] (PMID 27233481)
- [pentabromodiphenyl ether co-treated with decabromobiphenyl ether co-treated with Halogenated Diphenyl Ethers] results in decreased ossification, in Cervical Vertebrae (PMID 27286044)
- [Flame Retardants co-treated with pentabromodiphenyl ether co-treated with decabromobiphenyl ether co-treated with hexabromocyclododecane] results in decreased ovarian follicle development, in Ovarian Follicle (PMID 32207525)
- pentabromodiphenyl ether results in decreased phosphoenolpyruvate carboxykinase activity, in Liver (PMID 26692069)
- pentabromodiphenyl ether results in decreased thyroid hormone generation, in Serum (PMID 27233481)
- Thyroxine inhibits the reaction [pentabromodiphenyl ether results in decreased thyroid hormone generation], in Serum (PMID 27233481)
- pentabromodiphenyl ether affects thyroid hormone metabolic process, in Plasma (PMID 31826744)
- [pentabromodiphenyl ether affects thyroid hormone metabolic process] which results in decreased abundance of Thyroxine, in Plasma (PMID 31826744)
- [pentabromodiphenyl ether affects thyroid hormone metabolic process] which results in decreased abundance of Thyroxine, in Serum (PMID 25060363)
- [pentabromodiphenyl ether affects thyroid hormone metabolic process] which results in decreased abundance of Thyroxine, in Heart (PMID 25060363)
- [pentabromodiphenyl ether co-treated with decabromobiphenyl ether co-treated with Halogenated Diphenyl Ethers] results in decreased urate biosynthetic process, in Serum (PMID 27286044)
- pentabromodiphenyl ether results in increased vacuole organization, in Hepatocytes (PMID 31826744)
- [Flame Retardants co-treated with pentabromodiphenyl ether co-treated with decabromobiphenyl ether co-treated with hexabromocyclododecane] results in decreased vagina development, in Vagina (PMID 32207525)
- pentabromodiphenyl ether results in decreased vasopressin secretion, in Supraoptic Nucleus (PMID 17434953)
